Curated chemical-gene interactions, Comparative Toxicogenomics Database
Organism: Homo sapiens

Effects on cell and tissue processes:
- the compound results in increased positive regulation of cytosolic calcium ion concentration, in Induced Pluripotent Stem Cells, Neurons, Cells, Cultured (PMID 25906356)
- methyllycaconitine inhibits the reaction [the compound results in increased positive regulation of cytosolic calcium ion concentration], in Induced Pluripotent Stem Cells, Neurons, Cells, Cultured (PMID 25906356)

Compound: 4-(4-bromophenyl)-3a,4,5,9b-tetrahydro-3H-cyclopenta(c)quinoline-8-sulfonamide (MeSH C578201)
